Organism: Legionella pneumophila (strain Lens)

Member: Glucose-6-phosphate isomerase, gene pgi (lpl0796), UniProt Q5WYE0, EC 5.3.1.9
  alpha-D-glucose 6-phosphate = beta-D-fructose 6-phosphate [RHEA:11816]
  Location: Cytoplasm
  Function: Catalyzes the reversible isomerization of glucose-6-phosphate to fructose-6-phosphate.
  Evidence for the pathway: by sequence model
Member: Triosephosphate isomerase, gene tpiA (lpl2707), UniProt Q5WT18, EC 5.3.1.1
  D-glyceraldehyde 3-phosphate = dihydroxyacetone phosphate [RHEA:18585]
  Location: Cytoplasm
  Function: Involved in the gluconeogenesis. Catalyzes stereospecifically the conversion of dihydroxyacetone phosphate (DHAP) to D-glyceraldehyde-3-phosphate (G3P).
  Evidence for the pathway: by sequence model

Pathway: gluconeogenesis (carbohydrate biosynthesis) in Legionella pneumophila (strain Lens).
